A KEGG ortholog group

[Pathways]
- Toll-like receptor signaling pathway (map04620)
- NOD-like receptor signaling pathway (map04621)
- RIG-I-like receptor signaling pathway (map04622)
- Cytosolic DNA-sensing pathway (map04623)
- Hepatitis C (map05160)
- Hepatitis B (map05161)
- Measles (map05162)
- Influenza A (map05164)
- Kaposi sarcoma-associated herpesvirus infection (map05167)
- Herpes simplex virus 1 infection (map05168)
- Epstein-Barr virus infection (map05169)
- Viral carcinogenesis (map05203)
- Lipid and atherosclerosis (map05417)

[Diseases]
- Defects of toll-like receptor signaling (H00096)

[Functional classification]
- KEGG Orthology (KO) > Brite Hierarchies > Protein families: genetic information processing > Transcription factors
- Transcription factors > Eukaryotic type > Helix-turn-helix > Tryptophan clusters interferon-regulating factors

The ortholog described above: interferon regulatory factor 7
KEGG ortholog K09447
Symbol: IRF7

[Genes in model organisms]
- Homo sapiens (human): IRF7
- Mus musculus (house mouse): Irf7
- Rattus norvegicus (rat): Irf7
- Danio rerio (zebrafish): irf7

[References]
- Marie I et al. Phosphorylation-induced dimerization of interferon regulatory factor 7 unmasks DNA binding and a bipartite transactivation domain. Mol Cell Biol 20:8803-14 (2000) doi:10.1128/MCB.20.23.8803-8814.2000
- Zhang L and Pagano JS. IRF-7, a new interferon regulatory factor associated with Epstein-Barr virus latency. Mol Cell Biol 17:5748-57 (1997) PMID:9315633
